Organism: Staphylococcaceae
Source: RegPrecise 3
Regulator type: RNA regulatory element
Genomes: Staphylococcus aureus subsp. aureus N315 (2 genes); Staphylococcus epidermidis ATCC 12228 (2 genes); Staphylococcus haemolyticus JCSC1435 (2 genes); Staphylococcus saprophyticus subsp. saprophyticus ATCC 15305 (2 genes); Staphylococcus carnosus subsp. carnosus TM300 (2 genes); Macrococcus caseolyticus JCSC5402 (2 genes); Staphylococcus capitis SK14 (2 genes)

Regulated gene orthologs, most conserved first:
- rplJ (LSU ribosomal protein L10p (P0)): 7 of 7 genomes (SA0497, SE0303, SH2468, SSP2216, Sca_0195, MCCL_1869, STACA0001_0494)
- rplL (LSU ribosomal protein L7/L12 (P1/P2)): 7 of 7 genomes (SA0498, SE0304, SH2467, SSP2215, Sca_0196, MCCL_1868, STACA0001_0493)

Regulog: L10_leader - Staphylococcaceae
Biological process: Ribosome biogenesis
Regulator family: RF00557
